XDP + H2O = XMP + phosphate + H(+)
Rhea reaction RHEA:35215

Left side:
- XDP [XDP(3−)]: CHEBI:59884; formula C10H11N4O12P2, charge -3; SMILES O=c1[nH]c(=O)c2ncn([C@@H]3O[C@H](COP(=O)([O-])OP(=O)([O-])[O-])[C@@H](O)[C@H]3O)c2[nH]1
- H2O [water]: CHEBI:15377; formula H2O, charge 0; SMILES O
Right side:
- XMP [5'-xanthylate(2−)]: CHEBI:57464; formula C10H11N4O9P, charge -2; SMILES O=c1[nH]c(=O)c2ncn([C@@H]3O[C@H](COP(=O)([O-])[O-])[C@@H](O)[C@H]3O)c2[nH]1
- phosphate [hydrogenphosphate]: CHEBI:43474; formula HO4P, charge -2; SMILES O=P([O-])([O-])O
- H(+) [hydron]: CHEBI:15378; formula H, charge 1; SMILES [H+]
Reaction SMILES (left to right): O=C1NC(=O)C2=C(N1)N([C@@H]1O[C@H](COP(=O)([O-])OP(=O)([O-])[O-])[C@@H](O)[C@H]1O)C=N2.[H]O[H]>>O=C1NC(=O)C2=C(N1)N([C@@H]1O[C@H](COP(=O)([O-])[O-])[C@@H](O)[C@H]1O)C=N2.O=P([O-])([O-])O.[H+]
Status: approved, chemically balanced.

Literature: PMID:20385596
